A compound

## Properties
- Formula: C7H15O10P
- Exact mass: 290.0403
- Mol weight: 290.16

## Reactions
- Sedoheptulose 7-phosphate <=> this compound (R09768, EC 5.3.1.28)

The compound described above: D-glycero-D-manno-Heptose 7-phosphate
KEGG compound C19882

## Comment
- Generic compound in reaction hierarchy

## Cross-references
- PubChem: 135626348
- PDB-CCD: M7B[PDBj] M7P[PDBj]
